Carbohydrate degradation in Cupriavidus necator (strain ATCC 17699 / DSM 428 / KCTC 22496 / NCIMB 10442 / H16 / Stanier 337) (Ralstonia eutropha)

Class: Carbohydrate degradation

Member: Ribulose-phosphate 3-epimerase 1, gene rpe1 (H16_B1391), UniProt P40117, EC 5.1.3.1
  D-ribulose 5-phosphate = D-xylulose 5-phosphate [RHEA:13677]
  Cofactors: a divalent metal cation
  Function: Catalyzes the reversible epimerization of D-ribulose 5-phosphate to D-xylulose 5-phosphate.
  Evidence for the pathway: by sequence model
Member: Ribulose-phosphate 3-epimerase 2, gene rpe2 (PHG423), UniProt Q04539, EC 5.1.3.1
  D-ribulose 5-phosphate = D-xylulose 5-phosphate [RHEA:13677]
  Cofactors: a divalent metal cation
  Evidence for the pathway: by sequence model
